SCW4 (SGD:S000003511)
Organism: Saccharomyces cerevisiae S288C
Type: Gene Ontology causal activity model

Annotated activities:
- SCW4 has glucosidase activity [sequence similarity: PMID 9748433]
- SCW4 has mRNA binding [high throughput direct assay: PMID 23222640]
- SCW4 acts in conjugation with cellular fusion [genetic interaction: PMID 9748433]
Other statements:
- SCW4 (located in extracellular region) [direct assay: PMID 19129178]
- SCW4 (located in fungal-type cell wall) [direct assay: PMID 9748433]
- SCW4 (located in fungal-type vacuole) [high throughput direct assay: PMID 26928762]
- SCW4 (located in vacuole) [direct assay: PMID 23222640]